An enzyme

Reaction:
  GTP + [RNA]-3'-(3'-phospho-ribonucleoside) = GMP + diphosphate + [RNA]-3'-(2',3'-cyclophospho)-ribonucleoside (overall reaction)
  (1a) GTP + [RNA 3'-phosphate cyclase]-L-histidine = 5'-guanosyl [RNA 3'-phosphate cyclase]-Ntau-phosphono-L-histidine + diphosphate
  (1b) 5'-guanosyl [RNA 3'-phosphate cyclase]-Ntau-phosphono-L-histidine + [RNA]-3'-(3'-phospho-ribonucleoside) = [RNA 3'-phosphate cyclase]-L-histidine + [RNA]-3'-ribonucleoside-3'-(5'-diphosphoguanosine)
  (1c) [RNA]-3'-ribonucleoside-3'-(5'-diphosphoguanosine) = [RNA]-3'-(2',3'-cyclophospho)-ribonucleoside + GMP

Reactions in KEGG:
  GTP + RNA 3'-terminal-phosphate <=> GMP + Diphosphate + RNA terminal-2',3'-cyclic-phosphate (R10537)

Substrates:
  GTP; [RNA]-3'-(3'-phospho-ribonucleoside); [RNA 3'-phosphate cyclase]-L-histidine; 5'-guanosyl [RNA 3'-phosphate cyclase]-Ntau-phosphono-L-histidine; [RNA]-3'-ribonucleoside-3'-(5'-diphosphoguanosine)

Products:
  GMP; diphosphate; [RNA]-3'-(2',3'-cyclophospho)-ribonucleoside; 5'-guanosyl [RNA 3'-phosphate cyclase]-Ntau-phosphono-L-histidine; [RNA 3'-phosphate cyclase]-L-histidine; [RNA]-3'-ribonucleoside-3'-(5'-diphosphoguanosine)

The enzyme described above: RNA 3'-terminal-phosphate cyclase (GTP)
EC 6.5.1.5
Class: Ligases > Forming phosphoric-ester bonds > Ligases that form phosphoric-ester bonds (only sub-subclass identified to date)
Systematic name: RNA-3'-phosphate:RNA ligase (cyclizing, GMP-forming)
Also called: Pf-Rtc; RNA-3'-phosphate cyclase (GTP)

Comment:
  The enzyme, which is specific for GTP, was characterized from the archaeon Pyrococcus furiosus. The enzyme converts the 3'-terminal phosphate of various RNA substrates into the 2',3'-cyclic phosphodiester in a GTP-dependent reaction. Catalysis occurs by a three-step mechanism, starting with the activation of the enzyme by GTP, forming a phosphoramide bond between guanylate and a histidine residue. The guanylate group is then transferred to the 3'-phosphate terminus of the substrate, forming the capped structure [RNA]-3'-(5'-diphosphoguanosine). Finally, the enzyme catalyses an attack of the vicinal O-2' on the 3'-phosphorus, which results in formation of cyclic phosphate and release of the guanylate. cf. EC 6.5.1.4, RNA 3'-terminal-phosphate cyclase (ATP).

Orthologs:
  RNA 3'-terminal phosphate cyclase (GTP) (rtcA, K18105)

History:
  EC 6.5.1.5 created 2013, modified 2016

References:
  Sato A et al. GTP-dependent RNA 3'-terminal phosphate cyclase from the hyperthermophilic archaeon Pyrococcus furiosus. Genes Cells 16:1190-9 (2011) PMID:22074260
